Reaction: Tryptamine + Protoemetine <-> Deoxytubulosine (SABIO-RK)
Pathways: Isoquinoline alkaloid biosynthesis
KEGG Reaction: R05895